MNXR204261: reaction in the MetaNetX namespace

Reaction: R total + CoA = R total Coenzyme A + H2O
Not balanced or not checked.
Compounds:
- R total (MNXM1563866; vmhM:Rtotal), CO2*, charge -1, SMILES [*]C(=O)[O-]
- CoA (MNXM727276; chebi:57287), C21H32N7O16P3S, charge -4, SMILES CC(C)(COP(=O)([O-])OP(=O)([O-])OC[C@H]1O[C@@H](N2C=NC3=C2N=CN=C3N)[C@H](O)[C@@H]1OP(=O)([O-])[O-])[C@@H](O)C(=O)NCCC(=O)NCCS
- R total Coenzyme A (MNXM1563872; vmhM:Rtotalcoa), C22H31N7O17P3S*, charge -4, SMILES [*]C(=O)SCCNC(=O)CCNC(=O)[C@H](O)C(C)(C)COP(=O)([O-])OP(=O)([O-])OC[C@H]1O[C@@H](N2C=NC3=C(N)N=CN=C32)[C@H](O)[C@@H]1OP(=O)([O-])[O-]
- H2O (WATER; mnx:WATER), H2O, charge 0, SMILES [H]O[H]

The same reaction in each source database:
- VMH ARTCOAL1: Water + R total Coenzyme A => h + Coenzyme A + R total
